Pathway figure: N6-methyladenosine modification of circALG1 promotes the metastasis of colorectal cancer mediated by the miR-342-5p/PGF signalling pathway
Paper: The N6-methyladenosine modification of circALG1 promotes the metastasis of colorectal cancer mediated by the miR-342-5p/PGF signalling pathway. Changwei Lin, et al. Mol Cancer. 2022;21:80. PMC8933979, F8

Caption: Experimental hypothesis: CircALG1 relieves the inhibitory effect of miR-342-5p on PGF mRNA expression by competitively binding to miR-342-5p and promotes PGF expression to result in enhanced invasion of CRC. The high expression of METTL3 in CRC increased the m6A modification level of ALG1 pre-mRNA, and then increased the m6A modification level of cirALG1. The m6A modification of circALG1 enhances its ability to bind to miR-342-5p and promotes circALG1 ceRNA action by enhancing its stability
